TNMD (Homo sapiens): relations recorded in Comparative Toxicogenomics Database
Gene-to-gene relations here were derived automatically, often by joining two papers through a shared chemical. They need not mean that one gene acts on the other.

TNMD has its expression controlled by NOG [PMID 27188386].
TNMD is affected by Delta(9)-tetrahydrocannabinol [PMID 29691375]; Resveratrol [PMID 22936809]; aflatoxin B1 [PMID 27153756]; benzo[a]pyrene [PMID 27901495]; carbamazepine [PMID 25979313]; dorsomorphin [PMID 27188386]; entinostat [PMID 26272509, 27188386]; sodium arsenite [PMID 29319823]; sunitinib [PMID 31533062]; triclosan [PMID 30510588]; valproic acid [PMID 25979313].